RHEA:18413: lactosylceramide beta-1,3-galactosyltransferase

Enzyme classification: EC 2.4.1.179, lactosylceramide beta-1,3-galactosyltransferase
Equation: a beta-D-galactosyl-(1->4)-beta-D-glucosyl derivative + UDP-alpha-D-galactose = a beta-D-galactosyl-(1->3)-beta-D-galactosyl-(1->4)-beta-D-glucosaminyl derivative + UDP + H(+)
Left side:
- a beta-D-galactosyl-(1->4)-beta-D-glucosyl derivative [β-D-galactosyl-(1→4)-β-D-glucoside]: CHEBI:140303; formula C12H21O11R, charge 0; SMILES *O[C@@H]1O[C@H](CO)[C@@H](O[C@@H]2O[C@H](CO)[C@H](O)[C@H](O)[C@H]2O)[C@H](O)[C@H]1O
- UDP-alpha-D-galactose [UDP-α-D-galactose(2−)]: CHEBI:66914; formula C15H22N2O17P2, charge -2; SMILES O=c1ccn([C@@H]2O[C@H](COP(=O)([O-])OP(=O)([O-])O[C@H]3O[C@H](CO)[C@H](O)[C@H](O)[C@H]3O)[C@@H](O)[C@H]2O)c(=O)[nH]1
Right side:
- a beta-D-galactosyl-(1->3)-beta-D-galactosyl-(1->4)-beta-D-glucosaminyl derivative [β-D-galactosyl-(1→3)-β-D-galactosyl-(1→4)-β-D-glucoside]: CHEBI:140302; formula C18H31O16R, charge 0; SMILES *O[C@@H]1O[C@H](CO)[C@@H](O[C@@H]2O[C@H](CO)[C@H](O)[C@H](O[C@@H]3O[C@H](CO)[C@H](O)[C@H](O)[C@H]3O)[C@H]2O)[C@H](O)[C@H]1O
- UDP [UDP(3−)]: CHEBI:58223; formula C9H11N2O12P2, charge -3; SMILES O=c1ccn([C@@H]2O[C@H](COP(=O)([O-])OP(=O)([O-])[O-])[C@@H](O)[C@H]2O)c(=O)[nH]1
- H(+) [hydron]: CHEBI:15378; formula H, charge 1; SMILES [H+]
Reaction SMILES (left to right): *O[C@@H]1O[C@H](CO)[C@@H](O[C@@H]2O[C@H](CO)[C@H](O)[C@H](O)[C@H]2O)[C@H](O)[C@H]1O.O=C1C=CN([C@@H]2O[C@H](COP(=O)([O-])OP(=O)([O-])O[C@H]3O[C@H](CO)[C@H](O)[C@H](O)[C@H]3O)[C@@H](O)[C@H]2O)C(=O)N1>>*O[C@@H]1O[C@H](CO)[C@@H](O[C@@H]2O[C@H](CO)[C@H](O)[C@H](O[C@@H]3O[C@H](CO)[C@H](O)[C@H](O)[C@H]3O)[C@H]2O)[C@H](O)[C@H]1O.O=C1C=CN([C@@H]2O[C@H](COP(=O)([O-])OP(=O)([O-])[O-])[C@@H](O)[C@H]2O)C(=O)N1.[H+]
Status: approved, chemically balanced.
Gene Ontology function: GO:0047240 lactosylceramide beta-1,3-galactosyltransferase activity
Cross-references: MetaCyc 2.4.1.179-RXN; KEGG R04431

Literature: PMID:3129295
